Ankrah2021 - Genome scale metabolic model of Drosophila gut microbe Acetobacter tropicalis (BioModels MODEL2002040004): Cell wall biosynthesis
Organism: Acetobacter tropicalis
1 reaction and 1 gene.

reaction | equation | compartment | EC | gene rule | PMID
UDP-N-acetylglucosamine:undecaprenylphosphate N-acetylglucosamine -1-phosphate transferase | UDP-N-acetyl-D-glucosamine + Undecaprenyl phosphate <-> UMP + Undecaprenyl diphospho N-acetyl-glucosamine | cytoplasm | 2.7.8.33 | AtDm6_2195 | -